tyramine N-feruloyltransferase
Rhea reaction RHEA:19685

Enzyme classification: EC 2.3.1.110, tyramine N-feruloyltransferase
Equation: (E)-feruloyl-CoA + tyramine = N-[(E)-feruloyl]tyramine + CoA + H(+)
Left side:
- (E)-feruloyl-CoA [trans-feruloyl-CoA(4−)]: CHEBI:87305; formula C31H40N7O19P3S, charge -4; SMILES COc1cc(/C=C/C(=O)SCCNC(=O)CCNC(=O)[C@H](O)C(C)(C)COP(=O)([O-])OP(=O)([O-])OC[C@H]2O[C@@H](n3cnc4c(N)ncnc43)[C@H](O)[C@@H]2OP(=O)([O-])[O-])ccc1O
- tyramine [tyraminium]: CHEBI:327995; formula C8H12NO, charge 1; SMILES [NH3+]CCc1ccc(O)cc1
Right side:
- N-[(E)-feruloyl]tyramine [N-feruloyltyramine]: CHEBI:17818; formula C18H19NO4, charge 0; SMILES COc1cc(/C=C/C(=O)NCCc2ccc(O)cc2)ccc1O
- CoA [coenzyme A(4−)]: CHEBI:57287; formula C21H32N7O16P3S, charge -4; SMILES CC(C)(COP(=O)([O-])OP(=O)([O-])OC[C@H]1O[C@@H](n2cnc3c(N)ncnc32)[C@H](O)[C@@H]1OP(=O)([O-])[O-])[C@@H](O)C(=O)NCCC(=O)NCCS
- H(+) [hydron]: CHEBI:15378; formula H, charge 1; SMILES [H+]
Reaction SMILES (left to right): COC1=C(O)C=CC(/C=C/C(=O)SCCNC(=O)CCNC(=O)[C@H](O)C(C)(C)COP(=O)([O-])OP(=O)([O-])OC[C@H]2O[C@@H](N3C=NC4=C3N=CN=C4N)[C@H](O)[C@@H]2OP(=O)([O-])[O-])=C1.[NH3+]CCC1=CC=C(O)C=C1>>COC1=C(O)C=CC(/C=C/C(=O)NCCC2=CC=C(O)C=C2)=C1.CC(C)(COP(=O)([O-])OP(=O)([O-])OC[C@H]1O[C@@H](N2C=NC3=C2N=CN=C3N)[C@H](O)[C@@H]1OP(=O)([O-])[O-])[C@@H](O)C(=O)NCCC(=O)NCCS.[H+]
Status: approved, chemically balanced.
Gene Ontology function: GO:0050366 tyramine N-feruloyltransferase activity
Cross-references: KEGG R02385; MetaCyc TYRAMINE-N-FERULOYLTRANSFERASE-RXN
Comment: Published in: Negrel J, Martin C. "The biosynthesis of feruloyltyramine in Nicotiana tabacum." Phytochemistry 23(12);2797-2801; 1984. DOI:10.1016/0031-9422(84)83018-6

Enzymes curated in Swiss-Prot (2 proteins, 1 organisms):
- Nicotiana tabacum (Common tobacco): THT10, Tyramine N-feruloyltransferase 10/30 (P80969); THT4, Tyramine N-feruloyltransferase 4/11 (Q9SMB8)

Literature: PMID:10467029, PMID:9933628, PMID:16384907, PMID:40152502
